Set: MANDAOKAR_JASMONATE_8H_STAMEN_DIFF
Species: Arabidopsis thaliana
Database: PlantGSEA
Description: Jasmonate-esponsive genes (8hrs)in stamens of Arabaidopsis thaliana (Table S1 PubmedID:16805732)
Collection: Literature

Genes (489):
PGL5, MYB3, AT1G06990, RALF23, AT1G70480, AT5G61605, ADF11, TIFY10B, AT1G76240, AT2G32150, AT5G17340, XTH3, ATL8, PP2C5, AT4G12410, CYP83B1, UMAMIT25, AT3G01350, TPS10, AT2G18340, BPEp, DREB1A, ALDH2C4, STP7, AT1G23590,
CHX15, STR18, FRD3, AR791, AT1G67540, ANX1, AT4G14270, AT5G54940, FLA11, ZIP4, HB-1, AT2G33830, SQP1, AGC1.7, AT2G28200, AT5G07820, AT1G54020, PSK2, QRT3, GRP19, HKT1, AT3G02930, AT1G06620, CYS2, AT5G22860,
AT5G62360, AT5G26731, AT3G57810, AT3G20340, AT3G52740, RAP2.2, LOG8, AT2G37750, PAP21, NCED9, AT5G11420, AT5G08750, BT2, NET2D, MYB24, AT2G29670, AT5G02940, VSP1, AT1G58170, COR15B, AT1G26920, EXPA11, AT1G76590, JAZ1, ARGAH2,
TMT2, MYB32, DREB2A, UGT73B2, BGLU41, AT1G04500, AT4G33540, AT2G45610, AT5G03230, ROPGEF11, FMO GS-OX4, SOT16, PGIP1, AT4G30460, SPL, AT1G31720, AT5G39870, LTI65, AT4G37900, AT3G20270, AT4G16146, AT5G47635, GRXS13, GDPD6, PGSIP1,
AT3G10320, COPT3, PSY, CYP98A8, AT2G44130, TIFY7, NIP2, AT1G59740, NAC073, CYP94C1, sks14, NRT1.5, AT1G20120, RR16, AT3G49210, AT5G24940, ACA5, HB-7, AT5G65380, AT1G23600, AT2G47550, TAT7, LTI30, GRP20, UGT74D1,
AT2G17500, UGT76E12, AT1G19660, TPS02, NPC5, AILP1, AT3G14560, TDT, AT3G25290, AT3G01310, SDT, DIN9, AT5G19130, UMAMIT15, ARR6, AT1G29195, BAM5, AT3G10890, AT1G33360, HB-12, LTP12, NHL1, AT3G62650, PAP25, GDH3,
LGO, CAX3, NAC019, FPF1, AT5G40690, BGAL4, CYP86C2, MYB6, IRT3, CT-BMY, AT1G33430, CTL2, P4H5, AT5G55060, SAG21, ABCG21, STR16, MEB1, GTR2, GRP17, AT1G33700, BOR4, AT3G28530, PMT5, AT1G64370,
AT1G78860, QWRF2, NAC041, AT5G05600, AT4G32250, GRP18, AT2G28400, GRP16, AT1G18210, AT4G30450, AT1G56220, AT1G44790, AT2G03740, AT1G01320, PROT1, AT4G29700, AT1G14130, UGE2, AT1G70810, AT1G18410, RGF8, MAPKKK17, LACS9, AST91, JAZ10,
CXE5, AT1G06260, FAF2, LTL1, EXPA1, GSTU18, AT5G01610, AT1G21140, JAZ7, AT3G61930, EXO70D1, GSTU7, AT2G16730, AT4G04460, AT4G18425, AT4G39130, AT1G23570, J8, ATA27, KUF1, AT1G09310, ADF9, GSTU5, DD46, SRO2,
SCAMP4, NYC1, AT5G44630, AT4G28240, DAA1, PGAZAT, ILR1, SBT4.13, AT5G54095, NAC3, ROT3, AT5G47530, AT3G01980, CDEF1, UMAMIT28, AT5G08480, ASD1, ABCG12, PRK3, AT1G28375, AT4G33150, AT5G23750, Rap2.6L, ALMT6, AT1G23640,
TET8, MDP40, EXL4, AT2G43860, AT3G56080, GLP8, AT1G72700, CYP705A24, TBL20, GH9B14, OCT1, AT5G11350, AT1G66360, AT5G44400, AT2G31110, GLYI7, ESP, GH9B17, AT1G23670, CWINV2, UMAMIT8, AT4G32460, APL4, NAC2, AT5G23820,
AT5G38070, AT1G11210, BBX9, ILL5, PCK1, AT2G03850, AT4G14815, UGT74E2, GRP14, AT5G47330, AT5G60680, PSK5, UMAMIT20, AT2G18480, AT1G61890, GPAT6, GolS1, AT5G22460, AT2G47120, SAUR36, CIPK18, PES1, AT1G68110, FUR1, AT5G50010,
AT3G05610, AT5G47050, scpl48, AAE16, AT4G30770, AT1G30350, GA2, RbcX2, JAZ5, CDG1, AT1G06250, AT1G13130, BHLH32, AT2G05540, AT2G44500, AT5G52810, SZF1, CSLD6, LOG3, LSU4, GCL1, AT4G13790, APL3, AT2G31100, AT2G38240,
AT1G23520, AT1G63010, AT1G78070, ASN1, MEE14, ELI3-2, LEA14, IAGLU, AT5G03180, ATCHX13, AT1G15670, AT1G26930, PLIM2c, AT1G68500, AT5G54870, AT1G24030, MC9, BGAL8, GSO2, THI2.1, GGPS2, CYP71B26, NAC025, IRX6, CYP81D11,
ACA8, SUS1, MYB21, AT4G36770, ADPG1, AT3G19020, FAD5, PAP22, NIT3, GPX4, AT1G61590, NAP12, KAT1, FP3, IGMT5, LOX2, AT2G10970, MKK9, TPPD, SWEET11, AT5G02580, AT3G07700, AT5G12890, AT2G28720, HIPP25,
AT3G07830, EXL6, NRAMP3, ABI2, NET4B, AT3G43960, AT2G38820, AT4G19160, AT3G04360, AT1G23240, IRX1, AT1G80130, SSL2, ABF3, PPC2, AT3G19010, AT5G50100, NDC1, AT1G23250, SAG29, ELP, NIT2, AGT3, ENDO2, AT2G28085,
PHT1;6, AT5G10830, HMT3, AT5G46960, CLH1, WNK2, UBC6, AT1G25520, AG, AT1G75920, AT4G11310, AT5G20110, PMEPCRA, AT2G28130, AT2G36950, AT4G22620, AT1G79780, AT2G15340, AT5G15870, AT3G57800, AT1G64610, AGP14, AT5G55620, NRT1.7, AT1G49490,
AT4G28940, COR15A, FRO6, AT1G42470, NAC100, GSTU25, AT5G08250, AT2G39420, LEA, CALS1, AT1G16850, CAX7, MHX, UGT74F1, COR413-PM1, CEG, IRX12, UMAMIT29, AT1G72180, CYP715A1, AT4G13180, BKI1, AT1G66850, AT5G08540, ELF4,
RKL1, AT1G76520, QRT2, SS2, AT5G49130, PSK4, GH3.17, NAC010, AT3G16330, AT2G44010, PTR3, AT2G27180, AT1G23580, J11, AT5G43150, MYB94, AT3G10470, AT1G75300, PGIP2, AT2G24550, KCS17, AT4G00750, LCR72, LTI78, PEN3,
AT1G23690, AT3G11930, ATA20, AT1G23610, SULTR1;2, AT1G64800, FLA3, AT5G12950, TIL, AAP5, MVP1, JAZ6, AT1G74010, AT1G05340
